phosphopantothenate biosynthesis I

Organism: Escherichia coli K-12 MG1655
Source: EcoCyc 27.1

Steps:
1. a 5,10-methylene-tetrahydrofolate + 3-methyl-2-oxobutanoate + H2O <=> 2-dehydropantoate + a tetrahydrofolate-glutamate (EC 2.1.2.11; 3-CH3-2-OXOBUTANOATE-OH-CH3-XFER-RXN)
   enzyme: 3-methyl-2-oxobutanoate hydroxymethyltransferase, encoded by panB (b0134); cofactors: Mg2+; inhibited by (R)-pantoate, pyruvate, L-valine, 3-methyl-2-butanone, formaldehyde, coenzyme A, (R)-pantothenate, isovalerate, D-valine, tetrahydropteroyl mono-L-glutamate; Km a 5,10-methylene-tetrahydrofolate 180 µM, 2-dehydropantoate 150 µM, 2-dehydropantoate 160 µM, 3-methyl-2-oxobutanoate 1100 µM; evidence: experimental, PMID 776976, 6463, 8096212. Note: The forward and reverse reactions occur at similar Vmax [PMID 6463].  The enzyme requires the l-isomer of THF, but it can utilize conjugates containing 1-6 additional glutamate residues, such as tetrahydropteroylpentaglutamate, tetrahydropteroyltetraglutamate and tetrahydropteroyltriglutamate. The specificity for the ketoacid substrate is not as strict; α-ketobutyrate, α-ketovalerate and α-keto-β-methylvalerate could all replace 2-oxo-isovalerate as substrates [PMID 6463].
2. H+ + 2-dehydropantoate + NADPH => (R)-pantoate + NADP+ (EC 1.1.1.169; 2-DEHYDROPANTOATE-REDUCT-RXN)
   enzyme: 2-dehydropantoate 2-reductase, encoded by panE (b0425); inhibited by NADP+ (competitive), (R)-pantoate (noncompetitive); Km NADPH 7.3 µM, 2-dehydropantoate 30 µM, 2-dehydropantoate 60 µM, NADPH 20 µM, 2-dehydropantoate 120 µM, NADPH 4 µM, NADP+ 7 µM, (R)-pantoate 260 µM; kcat 2-dehydropantoate 40 /s, NADPH 25 /s; evidence: experimental, PMID 10553653, 10736170, 11123955, 11724562, 14503879, 17229734. Note: The enzyme can be assayed in both reaction directions, but the apparent equilibrium constant of 676 indicates that physiologically the enzyme functions in the direction of pantoate formation [PMID 10736170].
   enzyme: 2-dehydropantoate 2-reductase, encoded by ilvC (b3774); Km 2-dehydropantoate 170 µM; kcat 2-dehydropantoate 0.194 /s; evidence: experimental, PMID 10553653, 15654896
3. β-alanine + (R)-pantoate + ATP => H+ + (R)-pantothenate + diphosphate + AMP (EC 6.3.2.1; PANTOATE-BETA-ALANINE-LIG-RXN)
   enzyme: pantothenate synthetase, encoded by panC (b0133); cofactors: K+, Mg2+; inhibited by 3,3-dimethyl-2-oxobutyric acid 5-(6-aminopurin-9-yl)-3,4-dihydroxytetrahydrofuran-2-ylmethyl ester (competitive); Km ATP 1750 µM, (R)-pantoate 1450 µM, β-alanine 310 µM; kcat β-alanine 2 /s, β-alanine 1.4 /s; evidence: experimental, PMID 7037743, 16990935, 17040917. Note: The enzyme was first purified from E. coli W [PMID 12999714, 13031681] and B [PMID 780351, 357689, 374975]. Few biochemical studies of the pure enzyme from E. coli K-12 have been done.
4. (R)-pantothenate + ATP => H+ + (R)-4'-phosphopantothenate + ADP (EC 2.7.1.33; PANTOTHENATE-KIN-RXN)
   enzyme: pantothenate kinase, encoded by coaA (b3974); cofactors: Mg2+; inhibited by N5-Pan (competitive), coenzyme A (competitive), N7-Pan (competitive); Km ATP 93 µM, (R)-pantothenate 660 µM, N7-Pan 124 µM, (R)-pantothenate 9 µM, (R)-pantothenate 41 µM, (R)-pantothenate 21 µM, (R)-pantothenate 26.7 µM, N5-Pan 140 µM, (R)-pantothenate 15 µM, (R)-pantothenate 36 µM, ATP 136 µM; kcat ATP 0.77 /s, (R)-pantothenate 1.11 /s, N5-Pan 0.93 /s, (R)-pantothenate 1.07 /s, (R)-pantothenate 0.551 /s, (R)-pantothenate 2.7 /s; evidence: experimental, PMID 3029083, 1311303, 7929447, 15136582, 12372838, 24333332, 24814884, 16357994, 21551303. Note: ATP binding to pantothenate kinase is highly cooperative; the Hill coefficient is 1.46 [PMID 7929447]. Kinetic parameters of the enzyme with various analogs are summarized in.

Genes (5): panB, panE, ilvC, panC, coaA

Identifier: PANTO-PWY
Synonyms: vitamin B5 biosynthesis
Pathway class: Pantothenate Biosynthesis
Part of: superpathway of coenzyme A biosynthesis I (bacteria)
Linked pathways: (R)-4'-phosphopantothenate -> coenzyme A biosynthesis I (bacteria); 3-methyl-2-oxobutanoate -> L-valine biosynthesis; β-alanine -> β-alanine biosynthesis III
Evidence: experimental
References: PMID 7037743

Summary:
Pantothenate (vitamin B5) is the universal precursor for the synthesis of the 4'-phosphopantetheine moiety of coenzyme A and acyl carrier protein. Only plants and microorganisms (including some eukaryotic microbes, such as Saccharomyces cerevisiae) can synthesize pantothenate de novo - animals require a dietary supplement. The enzymes of this pathway are therefore considered to be antimicrobial drug targets.

The starting compound for pantothenate biosynthesis, 3-methyl-2-oxobutanoate, is derived from the L-valine biosynthesis pathway. The first committed step in the pathway is the transfer of a methyl group to 2-keto-isovalerate by 3-methyl-2-oxobutanoate hydroxymethyltransferase. The product of this reaction, 2-dehydropantoate, is subsequently reduced by 2-dehydropantoate 2-reductase to (R)-pantoate. The final step is the ATP hydrolysis-dependent condensation of L-pantoate with β-alanine to form (R)-pantothenate, which is catalyzed by pantothenate synthetase.

The enzymes of this pathway are not essential for viability of E. coli grown on media supplemented with pantothenate due to the presence of a transporter for pantothenate, PanF [PMID 2193919].

Evolution of this pathway from a perspective of the structure of its enzymes has been investigated [PMID 12773157].

Reviews: [PMID 11153265], Leonardi, R. and Jackowski, S., Biosynthesis of Pantothenic Acid and Coenzyme A, EcoSal online, Module 3.6.3.4
